Cytochrome P450 metabolism of the post-lanosterol intermediates explains enigmas of cholesterol synthesis
Cytochrome P450 metabolism of the post-lanosterol intermediates explains enigmas of cholesterol synthesis. Jure Ačimovič, et al. Sci Rep. 2016;6:28462. PMC4917857, F7

Cholesterol biosynthesis intermediates downstream of lanosterol have recently been proposed to act as endogenous RORγ ligands. Analysis of the transformation of several cholesterol intermediates with four CYP enzymes revealed potential novel metabolites. These compounds have increased polarity due to the addition of a keto or a hydroxyl group to either the main sterol ring or to the side chain. Although they have yet to be characterized with regards to their RORγ activating potential, the results of Santori et al. indicate that the addition of hydroxyl groups to positions 7, 24, 25, and 27 do not abolish RORγ specific activity.

Possible Homo sapiens genes, matched automatically to the figure's text: HSD17B7, CYP7A1, CYP46A1, CYP11A1, CYP27A1
Possible Mus musculus genes, matched automatically to the figure's text: Cyp51, Hsd17b7, Cyp7a1, Cyp46a1, Cyp11a1, Cyp27a1
